EC 2.1.1.327: phenazine-1-carboxylate N-methyltransferase (BRENDA)
Synonyms: phzM
MetaCyc pathways: pyocyanin biosynthesis

BRENDA reference 737361
Organisms: Pseudomonas aeruginosa
Protein: phzM (Q9HWH2)
Subunits: x * 36300, calculated
Molecular weight: 36300 Da (x * 36300, calculated); 70000 Da (gel filtration)
Crystal structure: to 2.3 A resolution. Space group P1, with unit-cell parameters a = 46.1, b = 61.8, c = 69.6 A, alpha = 96.3, beta = 106.6, gamma = 106.9, one dimer in the asymmetric unit
Cloning: expression in Escherichia coli
Names used: phzM

Parsons, J.F.; Greenhagen, B.T.; Shi, K.; Calabrese, K.; Robinson, H.; Ladner, J.E. Structural and functional analysis of the pyocyanin biosynthetic protein PhzM from Pseudomonas aeruginosa (2007), Biochemistry, 46, 1821-1828.
Organisms: Pseudomonas aeruginosa
Protein: phzM (Q9HWH2)
Substrates and products: purified PhzM alone has little or no ability to methylate phenzine-1-carboxylic acid. When the putative hydroxylase PhzS, EC 1.14.13.218, is included, pyocyanin is readily produced; S-adenosyl-L-methionine + phenazine-1-carboxylate -> S-adenosyl-L-homocysteine + 5-methyl-phenazine-1-carboxylate
kcat: 1.3 s-1 for phenazine-1-carboxylate (presence of hydroxylase PhzS, pH 7.8, 22°C)
Molecular weight: 36000 Da
Crystal structure: 1.8 A crystal structure of PhzM. PhzM is a dimer in solution. The polypeptide folds into three domains. The C-terminal domain exhibits the alpha/beta-hydrolase fold typical of small molecule methyltransferases. Two smaller N-terminal domains form much of the dimer interface. PhzM is most similar to the plant O-methyltransferases that are characterized by an unusual intertwined dimer interface. The structure of PhzM contains no ligands and the active site is open and solvent exposed
Names used: phzM

Hendiani, S.; Pornour, M.; Kashef, N. Quorum-sensing-regulated virulence factors in Pseudomonas aeruginosa are affected by sub-lethal photodynamic inactivation (2019), Photodiagnosis Photodyn. Ther., 26, 8-12 .
Organisms: Pseudomonas aeruginosa, Pseudomonas aeruginosa ATCC 27853
Expression: up-regulated (oxidative stress induced by after sub-lethal doses of photodynamic inactivation upregulates the phzM gene) [Pseudomonas aeruginosa]
Names used: phzM [Pseudomonas aeruginosa]